Relations of Homo sapiens SLC31A1 in HumanCyc, through Pathway Commons
The pairs below are inferred automatically from reactions and complexes. Any citations are for those, not for the pair itself.

SLC31A1 controls transport of the chemical copper(2+) [PMID 9207117, 11734551, 17211682].